Transport systems of one family in the Transporter Classification Database (Putative transport proteins).

Uncharacterized protein of 127 aas and 4 TMSs.
Example: UP of Oenococcus oeni
Protein: OIK59554.1 - hypothetical protein ATW60_02600 - Oenococcus oeni - 4 TMS

Uncharacterized protein of 155 aas and 4 TMSs
Example: UP of Luteococcus japonicus
Protein: WP_094765127.1 - hypothetical protein - Luteococcus japonicus - 4 TMS

Uncharacterized protein of 450 aas and 10 TMSs in a 2 + 4 + 4 arrangement.
Example: UP of Pseudoscardovia radai
Protein: WP_094661301.1 - hypothetical protein - Pseudoscardovia radai - 10 TMS

Uncharacterized protein of 387 aas and 10 TMSs.
Example: UP of Candidatus Saccharibacteria bacterium
Protein: AKM80080.1 - hypothetical protein UW38_C0001G0215 - Candidatus Saccharibacteria bacterium GW2011_GWC2_44_17 - 10 TMS

Uncharacterized protein of 304 aas and 6 TMSs in a 1 + 5 arrangement.
Example: UP of Microbacterium chocolatum
Protein: KOS12132 - KOS12132.1 hypothetical protein XI38_01685 - Microbacterium chocolatum - 6 TMS

DUF998 protein of 188 aas and 6 TMSs.
Example: DUF998 protein of Lacinutrix himadriensis
Protein: WP_055442292.1 - DUF998 domain-containing protein - Lacinutrix himadriensis - 6 TMS

Uncharacterized protein of 231 aas and 5 TMSs.
Example: UP of Lactobacillus selangorensis
Protein: WP_057770125.1 - hypothetical protein - Lactobacillus selangorensis - 5 TMS

Uncharacterized protein of 229 aas and 5 TMSs.
Example: UP of Lactococcus lactis
Protein: KSU14739.1 - putative ABC transporter permease protein (putative) - Lactococcus lactis subsp. lactis - 5 TMS

DUF998 protein of 294 aas and 10 TMSs
Example: DUF998 protein of Fructobacillus ficulneus
Protein: WP_061992835.1 - DUF998 domain-containing protein - Fructobacillus ficulneus - 10 TMS

Uncharacterized DUF998 domain-containing protein of 202 aas and 6 TMSs in a 1 + 2 + 3 TMS arrangement.
Example: UP of Candidatus Prometheoarchaeum syntrophicum
Protein: WP_147663071 - WP_147663071.1 DUF998 domain-containing protein - Candidatus Prometheoarchaeum syntrophicum - 6 TMS

Uncharacterized DUF998 domain-containing protein of 207 aas and 6 TMSs.
Example: UP of Planococcus salinarum
Protein: WP_071152446 - WP_071152446.1 DUF998 domain-containing protein - Planococcus salinarum - 6 TMS

Uncharacterized DUP998 domain-containing protein of 223 aas and 6 TMSs.
Example: UP of Daejeonella oryzae
Protein: WP_026898825 - WP_026898825.1 DUF998 domain-containing protein - Daejeonella oryzae - 5 TMS

Uncharacterized DUF998 domain-containing protein of 212 aas and 6 TMSs in a 1 + 2 + 3 TMS arrangement.
Example: UP of Blautia obeum
Protein: WP_180201199 - WP_180201199.1 DUF998 domain-containing protein - Blautia obeum - 6 TMS

Uncharacterized DUF998 domain-containing protein of 214 aas and 6 TMSs.
Example: UP of Fulvivirga lutimaris
Protein: WP_155183807.1 - DUF998 domain-containing protein - Fulvivirga lutimaris - 6 TMS

Uncharacterized DUF998 domain-containing protein of 201 aas and 6 TMSs.
Example: UP of Mucilaginibacter lappiensis
Protein: WP_076377219.1 - DUF998 domain-containing protein - Mucilaginibacter lappiensis - 6 TMS

Uncharacterized DUF998-containing domain protein of 228 aas and 6 TMSs.
Example: UP of Rhodococcus wratislaviensis
Protein: GCE43995 - GCE43995.1 hypothetical protein Rhow_008293 - Rhodococcus wratislaviensis - 6 TMS

Uncharacterized DUF998 domain-containing proteinof 233 aas and 6 TMSs in a 1 + 2 + 3 TMS arrangement.
Example: UP of Candidatus Bathyarchaeota archaeon
Protein: TMI45681.1 - DUF998 domain-containing protein - Candidatus Bathyarchaeota archaeon - 6 TMS

Uncharacterized protein of 304 aas and 6 TMSs with an N-terminal hydrophilic domain of about 80 residues followed by the transmembrane domain with 6 TMSs in a 1 + 2 + 3 TMS arrangment.
Example: UP of Nocardia cyriacigeorgica
Protein: AVH22196.1 - hypothetical protein C5B73_12820 - Nocardia cyriacigeorgica - 6 TMS

The entry described above is The Uncharacterized Bacterial Protein-7 (UBP7) Family (TC 9.B.257).